A compound

Properties
  Formula: C18H12O9
  Exact mass: 372.0481
  Mol weight: 372.28

Classification
  Lipids > PK  Polyketides > PK13 Aromatic polyketides > PK1304 Anthracenes and phenanthrenes
  Phytochemical compounds > Polyketides > Anthraquinones > Anthraquinone type

The compound described above: Dothistromin
KEGG compound C10334

Cross-references
  CAS: 31456-72-1
  PubChem: 12520
  KNApSAcK: C00002817
  NIKKAJI: J18.760G
